Organism: Mus musculus
Source: PhosphoSitePlus regulatory sites

Modified sites with a known effect (2):
- Y286 phosphorylation: EEDEMQPyASYTEKS | function: molecular association, regulation | protein binding: DOK2 (induced); DOK1 (induced) | PMID 16330532
- Y297 phosphorylation: TEKSNPLyDTVTKVE | function: molecular association, regulation | protein binding: DOK2 (induced); DOK1 (induced) | PMID 16330532

Protein: Cd200r1 (CD200 receptor 1)
Protein type: Membrane protein, integral; Receptor, misc.
UniProt: Q9ES57
